3-(2-propenoic acid)-4,6-hydroxy cyclohexa-2,5-dienone (cpd25045) in ModelSEED biochemistry

formula C9H7O5, charge -1, mass 196.0; SMILES O=C([O-])/C=C\C1=CC(=O)C(=O)CC1O; InChIKey VMRNROLSKLHBIJ-UPHRSURJSA-M

MetaCyc CPD-8095

Formed in:
- 3-(2-propenoic acid)-4,6-hydroxy cyclohexa-2,5-dienone [inside] <=> 3-(2-propenoic acid)-4,6-hydroxy cyclohexa-2,5-dienone [outside] (rxn31764)
Consumed in:
- 3-(2-propenoic acid)-4,6-hydroxy cyclohexa-2,5-dienone => H2O + 3-(2-propenoic acid)-o-benzoquinone (rxn24823)
- 3-(2-propenoic acid)-4,6-hydroxy cyclohexa-2,5-dienone => 3,4,6-trihydroxy-cis-cinnamate (rxn24824, EC 5.3.-.-)